E3040 sulfate
KEGG compound C11594

Properties
Formula: C16H17N3O4S2
Exact mass: 379.0660
Mol weight: 379.46

Cross-references
PubChem: 13759
ChEBI: 4734
J-GLOBAL: J973.993I
